DPF3 (Homo sapiens): relations recorded in Comparative Toxicogenomics Database
Gene-to-gene relations here were derived automatically, often by joining two papers through a shared chemical. They need not mean that one gene acts on the other.

DPF3 has its expression controlled by NOG [PMID 27188386].
DPF3 is affected by (+)-catechin [PMID 24763279]; 2,2',5,5'-tetrachlorobiphenyl [PMID 36804509]; 2,3,7,8-tetrachlorodibenzodioxine [PMID 21570461, 22298810, 26377647]; 2-palmitoylglycerol [PMID 37199045]; Aflatoxin B2 alpha [PMID 30157460]; FR900359 [PMID 37730182]; N(alpha)-methyl-L-tryptophan [PMID 31054353]; O-methyleugenol [PMID 32234424]; S-(1,2-dichlorovinyl)-L-cysteine [PMID 35811015]; aflatoxin B1 [PMID 19770486, 21641981]; all-trans-retinoic acid [PMID 21934132]; benzo[a]pyrene [PMID 20064835, 21871943, 22316170, 27901495, 30157460, 32234424]; benzo[a]pyrene diol epoxide I [PMID 20382639]; benzo[e]pyrene [PMID 30157460]; bisphenol A [PMID 31601247]; butanal [PMID 26079696]; cadmium atom [PMID 24376830, 35301059]; cisplatin [PMID 27392435]; dorsomorphin [PMID 27188386]; doxorubicin [PMID 29803840]; fulvestrant [PMID 31601247]; lipopolysaccharide [PMID 35811015]; methapyrilene [PMID 30157460]; nickel atom [PMID 24768652, 25583101]; sodium arsenite [PMID 28589171].
DPF3 is affected by valproic acid [PMID 23179753, 24383497, 26272509, 27188386, 28001369].